MLLT10 (myeloid/lymphoid or mixed-lineage leukemia (trithorax homolog, Drosophila); translocated to, 10)
Signalling relations curated in SPIKE. Organism: Homo sapiens.

Upstream: ATM regulates (effect not stated) MLLT10 by phosphorylation [Matsuoka 2007, PMID 17525332]
Interacts with: NDEL1 (Y2H) [PMID 17043677, 17145710]